SOAT2, sterol O-acyltransferase 2 (Macaca mulatta)

Lipid-related gene in the LIPID MAPS Proteome Database (LMP014887). Gene ID 701171. UniProt F6WG29.

Alternate names: sterol O-acyltransferase 2;
Map Location: chromosome:11
Similarity: Belongs to the membrane-bound acyltransferase family. Sterol o-acyltransferase subfamily.
Subcellular Location: Endoplasmic reticulum membrane ; Multi-pass membrane protein
KEGG pathways: Steroid biosynthesis
GO function: cholesterol binding (IEA); cholesterol O-acyltransferase activity (IEA); fatty-acyl-CoA binding (IEA)
GO process: cholesterol efflux (IEA); cholesterol esterification (IEA); cholesterol metabolic process (IEA); very-low-density lipoprotein particle assembly (IEA)
GO component: brush border (IEA); endoplasmic reticulum membrane (IEA); integral component of membrane (IEA)
Domains: Membrane bound O-acyl transferase, MBOAT; Sterol O-acyltransferase, ACAT/DAG/ARE types